Reaction: H+ + NADPH + 5-Oxoavermectin ''1a'' aglycone <-> NADP+ + Avermectin B1a aglycone (SABIO-RK)